# SN signalling
Organism: Homo sapiens
Source: CellChatDB v2

Ligand -> receptor pairs (+ joins subunits):
SIGLEC1 -> SPN (cell-cell contact; KEGG: hsa04514; PMID 11238599)

Ligand-side genes: SIGLEC1 (Sialoadhesin)
Receptor genes: SPN (Leukosialin)